MNXR177916: RXN66-22.c

Reaction: 4alpha-formyl-5alpha-cholest-8-en-3beta-ol (MNXM1103809) + NAD(P)H (MNXM162231) + O2 (MNXM735438) = NAD(P) (MNXM137) + 4alpha-carboxy-5alpha-cholest-8-ene-3beta-ol (MNXM726071) + H2O (WATER)
Not balanced or not checked.
EC numbers: 1.14.13.72 (Transferred entry: 1.14.18.9)

The same reaction in each source database:
- ModelSEED rxn26868 (RXN66-22.c): O2 + 4alpha-formyl-5alpha-cholesta-8-en-3beta-ol + NADH-P-OR-NOP = H2O + 4alpha-carboxy-5alpha-cholesta-8-en-3beta-ol + NAD-P-OR-NOP
- ModelSEED rxn26871 (RXN66-22.e): O2 + 4alpha-formyl-5alpha-cholesta-8-en-3beta-ol + NADH-P-OR-NOP = H2O + 4alpha-carboxy-5alpha-cholesta-8-en-3beta-ol + NAD-P-OR-NOP
- ModelSEED rxn26874 (RXN66-22.r): O2 + 4alpha-formyl-5alpha-cholesta-8-en-3beta-ol + NADH-P-OR-NOP = H2O + 4alpha-carboxy-5alpha-cholesta-8-en-3beta-ol + NAD-P-OR-NOP
